Reaction: 2 4-Hydroxylamino-2,6-dinitrotoluene + 2 2-Hydroxylamino-4,6-dinitrotoluene + Oxygen <=> 2 2,4',6,6'-Tetranitro-2',4-azoxytoluene + 4 H2O
KEGG reaction R08037

Equation:
2 4-Hydroxylamino-2,6-dinitrotoluene + 2 2-Hydroxylamino-4,6-dinitrotoluene + Oxygen <=> 2 2,4',6,6'-Tetranitro-2',4-azoxytoluene + 4 H2O

Compounds:
* H2O (C00001, H2O)
* Oxygen (C00007, O2)
* 4-Hydroxylamino-2,6-dinitrotoluene (C16392, C7H7N3O5)
* 2-Hydroxylamino-4,6-dinitrotoluene (C16393, C7H7N3O5)
* 2,4',6,6'-Tetranitro-2',4-azoxytoluene (C16412, C14H10N6O9)

Substrate-product pairs:
* 4-Hydroxylamino-2,6-dinitrotoluene / 2,4',6,6'-Tetranitro-2',4-azoxytoluene (RC02110)
* 2-Hydroxylamino-4,6-dinitrotoluene / 2,4',6,6'-Tetranitro-2',4-azoxytoluene (RC02111)

Pathways:
* Nitrotoluene degradation (map00633)
